ID3 (inhibitor of DNA binding 3, dominant negative helix-loop-helix protein)
Signalling relations curated in SPIKE. Organism: Homo sapiens.

- Member of: IDs (family)
- Upstream: EGR1 activates (+) ID3 by transcription regulation [Bettini 2002, PMID 12165491]
- Downstream: ID3 inhibits (-) ATOH1 by transcription regulation [Jones 2006, PMID 16407553]
- Downstream: ID3 inhibits (-) TCF3 by physical interaction [Bain 2001, PMID 11175815] [Ko 2004, PMID 15016815] [Alberola-Ila 2003, PMID 12614353]
- Interacts with: MYOD1 [PMID 10585876]; MYF5 [PMID 9242638]; MYF6 [PMID 9242638]; HES1 [PMID 11756408]; ELK4 [PMID 10022839]; PAX5 [PMID 11134340]; IFI16 [PMID 11940648]; ELK1 [PMID 10022839]; SREBF1 (IP) [PMID 10585876, 16713569]; TCF4 (IP) [PMID 8999959, 16189514]; TCF12 [PMID 9242638]